Reaction: UDP + Keratan sulfate I biosynthesis, precursor 28 = UDP-N-acetyl-alpha-D-glucosamine + Keratan sulfate I biosynthesis, precursor 27
Not balanced or not checked.

The same reaction in each source database:
- BiGG: H+ + Keratan sulfate I biosynthesis, precursor 28 + UDP C9H11N2O12P2 = Keratan sulfate I biosynthesis, precursor 27 + UDP-N-acetyl-D-glucosamine

Names: N-acetyllactosaminide beta-1,3-N-acetylglucosaminyltransferase, Golgi apparatus

Source identifiers: BiGG AG13T13g
MetaNetX MNXR95509
